# References for The Artificial Proton-coupled Electron Transfer (AP-ET) Family (TC 1.D.332)

Mora, S.J., E. Odella, G.F. Moore, D. Gust, T.A. Moore, and A.L. Moore. (2018). Proton-Coupled Electron Transfer in Artificial Photosynthetic Systems. Acc Chem Res 51: 445-453.